MNXR95462: Adenosine transport (Na/Adn cotransport)

Reaction: adenosine [side 1] + Na(+) [side 1] = adenosine [side 2] + Na(+) [side 2]
Mass and charge balanced. Transport between compartments.
Compounds:
- adenosine (MNXM1105760; chebi:16335), C10H13N5O4, charge 0, SMILES NC1=NC=NC2=C1N=CN2[C@@H]1O[C@H](CO)[C@@H](O)[C@H]1O
- Na(+) (MNXM27; chebi:29101), Na, charge 1, SMILES [Na+]

The same reaction in each source database:
- BiGG ADNt4 (Adenosine transport (Na/Adn cotransport)): Adenosine [cytosol] + Sodium [cytosol] = Adenosine [extracellular] + Sodium [extracellular]
- Rhea 69927: adenosine(out) + Na(+)(out) = adenosine(in) + Na(+)(in)
- VMH ADNt4: Sodium [extracellular] + Adenosine [extracellular] => Sodium [cytosol] + Adenosine [cytosol]
